Reaction: 2-oxoglutarate + Protein lysine + O2 = CO2 + succinate + 5-Hydroxylysine
Mass and charge balanced.

The same reaction in each source database:
- ModelSEED: O2 + 2-Oxoglutarate + Protein lysine = CO2 + Succinate + 5-Hydroxylysine

Names: Protein lysine,2-oxoglutarate:oxygen oxidoreductase (5-hydroxylating); Protein lysine,2-oxoglutarate:oxygen oxidoreductase; R03376; procollagen-lysine 5-dioxygenase
EC numbers: 1.14.11.4 (procollagen-lysine 5-dioxygenase)
Source identifiers: ModelSEED rxn06370
MetaNetX MNXR144582
